Compound: (-)-exo-alpha-Bergamotene
KEGG compound C20811
Also called: trans-alpha-Bergamotene; (1S,5S,6R)-2,6-Dimethyl-6-(4-methylpent-3-en-1-yl)bicyclo[3.1.1]hept-2-ene

[Properties]
Formula: C15H24
Exact mass: 204.1878
Mol weight: 204.35

[Reactions]
trans,trans-Farnesyl diphosphate <=> (-)-exo-alpha-Bergamotene + Diphosphate (R10732, EC 4.2.3.81)

[Cross-references]
PubChem: 254741278
